Ccr8 (MGI:MGI:1201402)
Organism: Mus musculus
Type: Gene Ontology causal activity model

Annotated activities:
- Ccr8 has C-C chemokine receptor activity [direct assay: PMID 9670926]
- Ccr8 acts causally upstream of or within chemotaxis [direct assay: PMID 9670926]
- Ccr8 has protein binding; input Ccl1 [physical interaction: PMID 9670926]